Organism: Pseudomonas savastanoi pv. phaseolicola (strain 1448A / Race 6) (Pseudomonas syringae pv. phaseolicola (strain 1448A / Race 6))

Sub-pathway: (R)-lactate from methylglyoxal
Step 2 of 2: Hydroxyacylglutathione hydrolase, gene gloB (PSPPH_1710), UniProt Q48KX8, EC 3.1.2.6
  an S-(2-hydroxyacyl)glutathione + H2O = a 2-hydroxy carboxylate + glutathione + H(+) [RHEA:21864]
  Cofactors: Zn(2+)
  Evidence for the pathway: by sequence model

Pathway: methylglyoxal degradation (secondary metabolite metabolism) in Pseudomonas savastanoi pv. phaseolicola (strain 1448A / Race 6) (Pseudomonas syringae pv. phaseolicola (strain 1448A / Race 6)).
